A drug

Properties
Formula: C19H12O8
Exact mass: 368.0532
Mol weight: 368.29

Efficacy
Analgesic, Anti-inflammatory, Antipyretic

Name of this drug: Diacerein (USAN/INN)
KEGG drug D07270
Also called: Zondar (TN)

Classification
Anatomical Therapeutic Chemical (ATC) classification > M MUSCULO-SKELETAL SYSTEM > M01 ANTIINFLAMMATORY AND ANTIRHEUMATIC PRODUCTS > M01A ANTIINFLAMMATORY AND ANTIRHEUMATIC PRODUCTS, NON-STEROIDS > M01AX Other antiinflammatory and antirheumatic agents, non-steroids > M01AX21 Diacerein

Comment
Anthraquinone derivative
Treatment of osteoarthritis
ATC code: M01AX21

Cross-references
CAS: 13739-02-1
PubChem: 51091608
LigandBox: D07270
NIKKAJI: J14.479G
